Organism: Homo sapiens

Components:
- NOMO1 (BOS complex subunit NOMO1, UniProt Q15155)
- NCLN (BOS complex subunit NCLN, UniProt Q969V3)
- TMEM147 (BOS complex subunit TMEM147, UniProt Q9BVK8)

Evidence: biological system reconstruction evidence based on inference from background scientific knowledge used in manual assertion (ECO:0005547)
References: PMID 32820719, PMID 36261522

Complex: BOS complex, NOMO1 variant
Complex Portal accession: CPX-8021
Also called: Back of Sec61 complex; Nicalin-TMEM147-NOMO complex

Mediates insertion of transmembrane regions of multi-spanning membrane proteins into the endoplasmic reticulum (ER) membrane. Acts as part of an ER translocon that functions co-translationally with the SEC61 channel-forming translocon complex (CPX-8073) during biogenesis of multi-pass membrane proteins, along with the PAT intramembrane chaperone complex (CPX-7020) and the GEL multi-spanning membrane protein insertion complex (CPX-5606). The multipass translocon co-assembles on ribosomes containing the SEC61 and TRAP (CPX-8024) complexes, when two transmembrane domains of a multi-pass protein have been membrane inserted and the third is inside the ribosome exit tunnel which displaces the OST oligosaccharyl transferase complex (CPX-5621/CPX-5622)

Gene Ontology: multi-pass transmembrane protein insertion into ER membrane (GO:0160063); multi-pass translocon complex (GO:0160064); endoplasmic reticulum membrane (GO:0005789)